MNXR144321: licheninase

Reaction: Unknown = Lichenin + H2O
Not balanced or not checked.
Compounds:
- Unknown (MNXM1104963; sabiorkM:7)
- Lichenin (MNXM1372568; keggC:C00478), C6H10O5, charge 0, SMILES OC[C@@H]1OC=C(O)[C@H](O)[C@H]1O
- H2O (WATER; mnx:WATER), H2O, charge 0, SMILES [H]O[H]
EC numbers: 3.2.1.73 (licheninase)

The same reaction in each source database:
- SABIO-RK 10449: H2O + Lichenin = Unknown
